Zonisamide
Meriones unguiculatus, Comparative Toxicogenomics Database, MeSH D000078305

Zonisamide results in increased expression of protein:
- NPY (PMID 16194568)
